# 2-Methoxyhexadecanoic acid
KEGG compound C13947
Also called: 2-Methoxyhexadecanoate

Properties:
Formula: C17H34O3
Exact mass: 286.2508
Mol weight: 286.4501

Classification:
Lipids > FA  Fatty acyls > FA01 Fatty Acids and Conjugates > FA0108 Methoxy fatty acids

Cross-references:
PubChem: 854190
ChEBI: 34295
LIPIDMAPS: LMFA01080009
3DMET: B05686
NIKKAJI: J958.131F
